2-((aminocarbonyl)amino)-5-(4-fluorophenyl)-3-thiophenecarboxamide
Mus musculus, Comparative Toxicogenomics Database, MeSH C499326

2-((aminocarbonyl)amino)-5-(4-fluorophenyl)-3-thiophenecarboxamide results in decreased expression of mRNA:
- Gclc, Gclm (PMID 20159942)
